Fgr: innate immunity interactions
Curated in InnateDB. Organism: Mus musculus.

Phosphorylation of Fgr by Fgr (phosphorylation reaction; Fgr as enzyme, Fgr as enzyme target). in-gel kinase assay, neutrophil, bone marrow, PMID 15067085